Vmn1r17 (MGI:MGI:2159452)
GO-CAM causal activity model. Organism: Mus musculus.

Annotated activities:
- Vmn1r17 acts causally upstream of or within response to pheromone [PMID 11802169]
- Vmn1r17 has pheromone binding [PMID 11802169]
- Vmn1r17 has pheromone receptor activity [PMID 11802169]
Other statements:
- Vmn1r17 (located in plasma membrane) [PMID 11802169]